Reaction: H2O + 2-Chloro-4-nitrophenyl phosphate <-> Phosphate + 2-Chloro-4-nitrophenol (SABIO-RK)

Saccharomyces cerevisiae: protein-tyrosine-phosphatase (EC 3.1.3.48), CDC14 (Q00684). Source: Kinetic and Mechanistic Studies of a Cell Cycle Protein Phosphatase Cdc14 (PMID 15128740).
  - H2O + 2-Chloro-4-nitrophenyl phosphate => Phosphate + 2-Chloro-4-nitrophenol; rate law Michaelis-Menten; recombinant; pH 7, 30 °C; kcat 3.09 ± 0.04 s^-1, kcat/Km(2-Chloro-4-nitrophenyl phosphate) 7725 ± 80 M^-1 s^-1, Km(2-Chloro-4-nitrophenyl phosphate) 0.0004 ± 1e-05 M, pKa 5.45